A human disease entry

## Genes
TGFB3 (transforming growth factor beta 3)

## Pathways
MAPK signaling pathway (hsa04010)
FoxO signaling pathway (hsa04068)
Cell cycle (hsa04110)
TGF-beta signaling pathway (hsa04350)
Hippo signaling pathway (hsa04390)

Name of this disease: Rienhoff syndrome
KEGG disease H01385
Category: Congenital malformation

Rienhoff syndrome is a congenital syndrome presenting at birth with distal arthrogryposis, hypotonia, bifid uvula, and a failure of normal post-natal muscle development but no evidence of vascular disease. A mutation in TGFB3 was identified suggesting that decreased TGF-beta signaling from a loss of TGFB3 activity is likely responsible for the clinical phenotype.

## Parent group
Loeys-Dietz syndrome
Familial thoracic aortic aneurysm and dissection

## Classification
Human diseases in ICD-11 classification > 20 Developmental anomalies > Multiple developmental anomalies or syndromes > LD28  Syndromes with connective tissue involvement as a major feature

## Cross-references
ICD-11: LD28.0Y
OMIM: 615582

## References
Rienhoff HY Jr et al. A mutation in TGFB3 associated with a syndrome of low muscle mass, growth retardation, distal arthrogryposis and clinical features overlapping with Marfan and Loeys-Dietz syndrome. Am J Med Genet A 161A:2040-6 (2013) doi:10.1002/ajmg.a.36056
